A compound

Properties
Formula: C8H8O6
Exact mass: 200.0321
Mol weight: 200.15

Reactions
this compound + NAD+ <=> 3,4-Dihydroxybenzoate + CO2 + NADH + H+ (R01633, EC 1.3.1.53)
Terephthalate + Oxygen + NADH + H+ <=> this compound + NAD+ (R05148, EC 1.14.12.15)

Pathways
Polycyclic aromatic hydrocarbon degradation (map00624)
Metabolic pathways (map01100)
Microbial metabolism in diverse environments (map01120)
Degradation of aromatic compounds (map01220)

Modules
Terephthalate degradation, terephthalate => 3,4-dihydroxybenzoate (M00624)

The compound described above: (3S,4R)-3,4-Dihydroxycyclohexa-1,5-diene-1,4-dicarboxylate
KEGG compound C06318
Also called: (1R,6S)-Dihydroxycyclohexa-2,4-diene-1,4-dicarboxylate; Terephthalate-1,2-cis-dihydrodiol; cis-4,5-Dihydroxycyclohexa-1(6),2-diene-1,4-dicarboxylate

Cross-references
CAS: 161578-47-8
PubChem: 8554
ChEBI: 15564
J-GLOBAL: J2.374.430I
